Reaction: acetyl-CoA (MNXM1104266) + Aryl-Amines (MNXM491613) = CoA (MNXM727276) + N-phenylacetamide (MNXM7574)
Not balanced or not checked.
Compounds:
- acetyl-CoA (MNXM1104266; chebi:57288), C23H34N7O17P3S, charge -4, SMILES CC(=O)SCCNC(=O)CCNC(=O)[C@H](O)C(C)(C)COP(=O)([O-])OP(=O)([O-])OC[C@H]1O[C@@H](N2C=NC3=C2N=CN=C3N)[C@H](O)[C@@H]1OP(=O)([O-])[O-]
- Aryl-Amines (MNXM491613; seedM:cpd22400), C6H2N*5, charge 0, SMILES [*]C1=C([*])C([*])=C(N)C([*])=C1[*]
- CoA (MNXM727276; chebi:57287), C21H32N7O16P3S, charge -4, SMILES CC(C)(COP(=O)([O-])OP(=O)([O-])OC[C@H]1O[C@@H](N2C=NC3=C2N=CN=C3N)[C@H](O)[C@@H]1OP(=O)([O-])[O-])[C@@H](O)C(=O)NCCC(=O)NCCS
- N-phenylacetamide (MNXM7574; chebi:28884), C8H9NO, charge 0, SMILES CC(=O)NC1=CC=CC=C1

The same reaction in each source database:
- ModelSEED: Acetyl-CoA + 5 H+ + Aryl-Amines = CoA + N-Acetylarylamine

Names: indoleamine N-acetyltransferase; 2-naphthylamine N-acetyltransferase; 4-aminobiphenyl N-acetyltransferase; ARYLAMINE-N-ACETYLTRANSFERASE-RXN.c; N-acetyltransferase (ambiguous); acetyl CoA-arylamine N-acetyltransferase; acetyl-CoA:arylamine N-acetyltransferase; arylamine N-acetyltransferase; arylamine acetylase; arylamine acetyltransferase; beta-naphthylamine N-acetyltransferase; p-aminosalicylate N-acetyltransferase; serotonin N-acetyltransferase; serotonin acetyltransferase
EC numbers: 2.3.1.5 (arylamine N-acetyltransferase)
Source identifiers: ModelSEED rxn19196
MetaNetX MNXR175320
